KLF10: pathway-derived functional interactions
Reactome functional interaction network. Organism: Homo sapiens.

- KLF10 is acted on by [expression control] CCNT2, EGR1, NFYB, TCF7L2.